bursehernin 5'-monooxygenase
Rhea reaction RHEA:49028

Enzyme classification: EC 1.14.14.131, bursehernin 5'-monooxygenase
Equation: (-)-bursehernin + reduced [NADPH--hemoprotein reductase] + O2 = (-)-5'-demethylyatein + oxidized [NADPH--hemoprotein reductase] + H2O + H(+)
Left side:
- (-)-bursehernin [(−)-bursehernin]: CHEBI:90893; formula C21H22O6, charge 0; SMILES COc1ccc(C[C@H]2C(=O)OC[C@@H]2Cc2ccc3c(c2)OCO3)cc1OC
- reduced [NADPH--hemoprotein reductase]: GENERIC:11964; reactive part FMNH2 (CHEBI:57618)
- O2 [dioxygen]: CHEBI:15379; formula O2, charge 0; SMILES O=O
Right side:
- (-)-5'-demethylyatein [(−)-5'-desmethylyatein]: CHEBI:90894; formula C21H22O7, charge 0; SMILES COc1cc(C[C@H]2C(=O)OC[C@@H]2Cc2ccc3c(c2)OCO3)cc(O)c1OC
- oxidized [NADPH--hemoprotein reductase]: GENERIC:11965; reactive part FMN (CHEBI:58210)
- H2O [water]: CHEBI:15377; formula H2O, charge 0; SMILES O
- H(+) [hydron]: CHEBI:15378; formula H, charge 1; SMILES [H+]
Reaction SMILES (left to right): COC1=CC=C(C[C@H]2C(=O)OC[C@@H]2CC2=C/C=C3\OCO\C3=C\2)C=C1OC.CC1=C(C)C=C2C(=C1)NC1=C(NC(=O)NC1=O)N2C[C@H](O)[C@H](O)[C@H](O)COP(=O)([O-])[O-].O=O>>COC1=C(OC)C(O)=CC(C[C@H]2C(=O)OC[C@@H]2CC2=C/C=C3\OCO\C3=C\2)=C1.CC1=C(C)C=C2C(=C1)/N=C1/C(=O)[N-]C(=O)N=C1N2C[C@H](O)[C@H](O)[C@H](O)COP(=O)([O-])[O-].[H]O[H].[H+]
Status: approved, chemically balanced.
Cross-references: MetaCyc RXN-17347; KEGG R11211

Enzymes curated in Swiss-Prot (1 proteins, 1 organisms):
- Sinopodophyllum hexandrum (Himalayan may apple) (Podophyllum hexandrum): CYP71CU1, Desmethylyatein synthase (A0A0N9HTU1; physiological direction left-to-right; experimental; PMID:26359402)

Literature: PMID:26359402
